Class: enzyme

Ligands:
- Approved drug: efavirenz (inhibitor, inhibition; pIC50 4.8; human; PMID 11225565)
- Approved drug: ketoconazole (inhibitor, inhibition; pKi 7.0; human; PMID 25923589)
- Approved drug: nefazodone (inhibitor, inhibition; pKi 6.0; human; PMID 22409598, 10445380)
- Approved drug: ritonavir (inhibitor, inhibition; pKi 7.0; human; PMID 18285471)
- Approved drug: troleandomycin (inhibitor, inhibition; pKi 7.8; human; PMID 26002732)
- Approved drug: verapamil (inhibitor, inhibition; pKi 6.2; human; PMID 11422004)
- Approved drug: voxelotor (inhibitor, inhibition; pIC50 4.9; human; PMID 28337324)
- AMG-337 (inhibitor, inhibition; pIC50 4.3; human; PMID 19819693)
- BMS-536924 (inhibitor, inhibition; pIC50 6.3; human; PMID 16134929)
- TDI-015051 (inhibitor, inhibition; pIC50 7.7; human; PMID 39663451)
- compound 1a [PMID: 18573659] (inhibitor, inhibition; pIC50 5.7; human; PMID 18573659)
- fangchinoline (inhibitor, inhibition; pIC50 5.7; rat)
- fangchinoline (inhibitor, inhibition; pIC50 4.9; human)
- noscapine (inhibitor, inhibition)
- polyphyllin H (inhibitor, non-competitive; pKi 5.6; human; PMID 39210686)
- azalanstat (pKi 7.6; PMID 8340925)

Target: CYP3A4
Family: CYP3 family
Genes: human CYP3A4